podophyllotoxin glucosides metabolism

Source: MetaCyc pathway diagram

Processes:
1. H2O + podophyllotoxin 7-glucoside => D-glucopyranose + podophyllotoxin
   catalysed by: podophyllotoxin 7-O-glucoside glucosidase (inhibited by silver nitrate, mercuric chloride)
2. podophyllotoxin + UDP-α-D-glucose => H+ + podophyllotoxin 7-glucoside + UDP
   catalysed by: (6-methoxy)podophyllotoxin 7-O-glucosyltransferase (needs or is activated by Mn2+) (inhibited by Cu2+, β-peltatin, Zn2+)
3. 6-methoxypodophyllotoxin 7-glucoside + H2O => 6-methoxypodophyllotoxin + D-glucopyranose
   catalysed by: 6-methoxypodophyllotoxin 7-O-glucoside glucosidase
4. UDP-α-D-glucose + 6-methoxypodophyllotoxin => UDP + H+ + 6-methoxypodophyllotoxin 7-glucoside
   catalysed by: (6-methoxy)podophyllotoxin 7-O-glucosyltransferase (needs or is activated by Mn2+) (inhibited by Cu2+, β-peltatin, Zn2+)
5. UDP-α-D-glucose + 5'-demethoxy-6-methoxypodophyllotoxin => H+ + 5'-demethoxy-6-methoxypodophyllotoxin 7-glucoside + UDP
   catalysed by: (6-methoxy)podophyllotoxin 7-O-glucosyltransferase (needs or is activated by Mn2+) (inhibited by Cu2+, β-peltatin, Zn2+)

Identifier: PWY-7491
